Pathway figure: Gene regulatory network model for specification of the skeletogenic mesoderm lineage
Paper: Evolutionary crossroads in developmental biology: sea urchins. David R. McClay. Development. 2011 Jul 1;138(13):2639-2648. PMC3109595, Fig. 5
Automatic matches of the figure's words to Homo sapiens gene names (unchecked): ALX1, NRL, ERG, FOXN2, FOXN3

Caption: Gene regulatory network model for specification of the skeletogenic mesoderm lineage. A graphic model representing the GRN involved in skeletogenic micromere specification (see for further details). At the top of the model, known maternal transcription factor inputs initiate specification in the micromeres at the 16-cell stage (shown as red cells in the embryo on the right). These cells activate Pmar1 [a transcription factor, (TF) and an obligate repressor], which then represses another repressor (HesC, TF), thereby activating Alx1 (TF), Ets1 (TF), Tbr (TF) and Delta [a ligand (L) for the Notch signal transduction pathway]. Over time, additional genes are activated as the embryo forms the mesenchyme blastula stage (depicted by the lower embryo on the right), at which point the skeletogenic cells (red) are fully specified and ingress into the blastocoel. Light gray indicates endoderm; dark gray indicates nonskeletogenic mesoderm. Modified, with permission, from E. Davidson (http://sugp.caltech.edu/endomes/). γ(2)α, cis regulatory sites of the Tbr transcription factor (TF); Blimp, TF; cβ, cytoplasmic β-catenin; CyP, a differentiation gene (DG); Dri, TF; ECNS, early cytoplasmic nuclearization system; Erg, TF; ES, early signal; Ets, TF; Fox, TF; GSK-3, enzyme in canonical Wnt signal transduction pathway; Hex, TF; Hnf6, TF; L1, transmembrane co-receptor of VEGFR; Msp, DG; nβ, TF; Nr1, neuralized, a ubiquitin ligase; Nucl., nucleus; Otx, TF; r11pm, cis-regulatory module of Delta signal; Sm, skeletal matrix; SoxC, TF; TCF, TF; Tel, TF; Tgif, TF; Ubiq, ubiquitous TF; VEGFR, VEGF signal transduction receptor; Wnt8, a signal in the Wnt signal transduction pathway.
